Pathway: glycolysis
Organism: Xenopus tropicalis (Western clawed frog) (Silurana tropicalis)

Class: Carbohydrate degradation

Sub-pathway: D-glyceraldehyde 3-phosphate from glycerone phosphate
Step 1 of 1: Triosephosphate isomerase, gene tpi1, UniProt B0BM40, EC 5.3.1.1, 4.2.3.3
  dihydroxyacetone phosphate = methylglyoxal + phosphate [RHEA:17937]
  D-glyceraldehyde 3-phosphate <=> dihydroxyacetone phosphate [RHEA:18585]
  Location: Cytoplasm
  Evidence for the pathway: by sequence model

Sub-pathway: pyruvate from D-glyceraldehyde 3-phosphate
Step 4 of 5: Enolase 4, gene eno4, UniProt B0BM20, EC 4.2.1.11
  (2R)-2-phosphoglycerate <=> phosphoenolpyruvate + H2O [RHEA:10164]
  Function: Enolase that catalyzes the conversion of 2-phosphoglycerate to phosphoenolpyruvate in glycolysis and the reverse reaction in gluconeogenesis.
  Evidence for the pathway: by similarity
